One subsystem of Rienksma2014 - Genome-scale constraint-based metabolic model of M.tuberculosis (BioModels MODEL1411110000), a genome-scale metabolic model of Mycobacterium tuberculosis: 8 reactions and 6 genes.

1. MENE
   ATP + CoA + 2-Succinylbenzoate => Diphosphate + AMP + 2-Succinylbenzoyl-CoA  (cytoplasm)
   Genes: Rv0542c and Rv0553

2. R04150, EC 4.1.3.36
   2-Succinylbenzoyl-CoA => CoA + 1,4-Dihydroxy-2-naphthoate  (cytoplasm)
   Genes: Rv0548c

3. R05617, EC 2.5.1.74
   0.5 Oxygen + all-trans-Octaprenyl diphosphate + 1,4-Dihydroxy-2-naphthoate => H2O + CO2 + Diphosphate + 2-Demethylmenaquinone (n=7)  (cytoplasm)
   Genes: Rv0534c

4. R04993, EC 2.1.1.163
   S-Adenosyl-L-methionine + 2-Demethylmenaquinone (n=7) => S-Adenosyl-L-homocysteine + Menaquinone  (cytoplasm)

5. R07475, EC 2.5.1.81
   Isopentenyl diphosphate + Geranylgeranyl diphosphate => Diphosphate + all-trans-Pentaprenyl diphosphate  (cytoplasm)
   Genes: Rv3398c

6. R05613, EC 2.5.1.-
   Isopentenyl diphosphate + all-trans-Pentaprenyl diphosphate => Diphosphate + all-trans-Hexaprenyl diphosphate  (cytoplasm)

7. R05612, EC 2.5.1.-
   Isopentenyl diphosphate + all-trans-Hexaprenyl diphosphate => Diphosphate + all-trans-Heptaprenyl diphosphate  (cytoplasm)
   Genes: Rv0562

8. R05611, EC 2.5.1.-
   Isopentenyl diphosphate + all-trans-Heptaprenyl diphosphate => Diphosphate + all-trans-Octaprenyl diphosphate  (cytoplasm)

Subsystem: Menaquinone biosynthesis